Pathway: S-adenosyl-L-methionine biosynthesis
Organism: Shewanella halifaxensis (strain HAW-EB4)

Class: Amino-acid biosynthesis

Sub-pathway: S-adenosyl-L-methionine from L-methionine
Step 1 of 1: S-adenosylmethionine synthase, gene metK (Shal_0843), UniProt B0TUB8, EC 2.5.1.6
  L-methionine + ATP + H2O = S-adenosyl-L-methionine + phosphate + diphosphate [RHEA:21080]
  Cofactors: Mg(2+), K(+)
  Location: Cytoplasm
  Evidence for the pathway: by sequence model
